Proposed E
Structure of the enzyme-acyl carrier protein (ACP) substrate gatekeeper complex required for biotin synthesis. Vinayak Agarwal, et al. Proc Natl Acad Sci U S A. 2012 Oct 23;109(43):17406-17411. PMC3491474, F1

Proposed E. coli biotin synthetic pathway showing the catalytic role of BioH. Biotin biosynthesis is initiated by BioC methylation of ACP (or malonyl-CoA) to give malonyl-ACP methyl ester, which, after two successive cycles of fatty acid synthesis (FAS), becomes pimeloyl-ACP methyl ester. Once pimelate is synthesized, BioH hydrolyzes the methyl ester bond to expose the ω-carboxyl group and terminate chain elongation. The ACP moiety is subsequently released in the BioF reaction, the first step of biotin ring assembly.
